Automatic matches of the figure's words to Homo sapiens gene names (unchecked): PLCG1, PRKCA, EGF, CBLC, AREG, PTK2, CRK, MYC, SHC2, ARAF, SOS1, HRAS, GRB2, GAR1, MTOR, BAD, NRG3, NRG4

Caption: Schematic of networks used to generate simulated data. Illustrative schematic of the two pathways used to generate the simulated data. (a) The Linear network of 30 nodes/gene products, each of which is associated with one gene. The pair of squiggly lines across some arrows is used to indicate that there are more nodes that are not shown. (b) The Erbb signaling pathway from the KEGG pathway database []. The expressions of the genes associated with the nodes circled in red are correlated with each other and are the genes that were affected by the treatment.
Paper: Choosing the right path: enhancement of biologically relevant sets of genes or proteins using pathway structure. Reuben Thomas, et al. Genome Biol. 2009;10(4):R44-R44. PMC2688935, Figure 3
Pathway figure: Networks used to generate simulated data
